WASH8P (Homo sapiens): relations recorded in Comparative Toxicogenomics Database

WASH8P is affected by aristolochic acid A [PMID 33212167]; fipronil [PMID 28991164].